Curated chemical-gene interactions, Comparative Toxicogenomics Database
Organism: Rattus norvegicus

Effects on cell and tissue processes:
- [Acetaminophen affects lipid metabolic process] which results in increased abundance of the compound, in Plasma (PMID 32479839)
- [bromobenzene affects lipid metabolic process] which results in increased abundance of the compound, in Plasma (PMID 32479839)

Compound: N-stearoylsphingomyelin (MeSH C033173)
